Tolrestat
KEGG compound C01621

Properties
* Formula: C16H14F3NO3S
* Exact mass: 357.0646
* Mol weight: 357.35

Comment
* Same as: D02323

Cross-references
* CAS: 82964-04-3
* PubChem: 4773
* ChEBI: 48549
* PDB-CCD: TOL[PDBj]
* NIKKAJI: J23.281E
